Pathway figure: Regulatory Control of Rishirilide(s) Biosynthesis in Streptomyces bottropensis
Paper: Regulatory Control of Rishirilide(s) Biosynthesis in Streptomyces bottropensis. Olga Tsypik, et al. Microorganisms. 2021 Feb;9(2):374. PMC7917814, F6
Automatic matches of the figure's words to Homo sapiens gene names (unchecked): CCL14, RB1CC1, ST13, STIP1, HOPX, CXCR1

Caption: Electrophoretic mobility shift assay used to analyze effects of ligand molecules on RslR4 binding to the rslR4-T4 region. RslR4 (100 nM) was incubated with the rslR4-T4 region and increasing concentrations of the ligands (a) rishirilide A, (b) rishirilide B, (c) lupinacidin A, (d) pathway intermediate RSH-O5, (e) pathway intermediate RSH-O9, (f) shunt product galvaquinone A, (g) RSH-O7a, (h) RSH-O7b, (i) RSH-O7d. Lanes C−, negative control containing only labeled rslR4-T4, lanes C+, positive control containing RslR4 and labeled rslR4-T4, lanes 1, positive control containing DMSO, lanes 2–8, samples containing different concentrations of the ligands (1, 10, 50, 100 µM and 0.25, 0.5, 1 mM, respectively).
